Receptor: Opn4
Organism: Mus musculus
Protein name: Melanopsin

Ligands in cell-cell communication lists:
Agt (Angiotensinogen): listed by NicheNet v1; predicted
Avp (Vasopressin-neurophysin 2-copeptin): listed by NicheNet v1; predicted
Cck (Cholecystokinin): listed by NicheNet v1; predicted
Edn1 (Endothelin-1): listed by NicheNet v1; predicted
Edn2 (Endothelin-2): listed by NicheNet v1; predicted
Edn3 (Endothelin-3): listed by NicheNet v1; predicted
F2 (Prothrombin): listed by NicheNet v1; predicted
Gast (Gastrin): listed by NicheNet v1; predicted
Gcg (Pro-glucagon): listed by NicheNet v1; predicted
Ghrl (Appetite-regulating hormone): listed by NicheNet v1; predicted
Gnrh1 (Progonadoliberin-1): listed by NicheNet v1; predicted
Grp (Gastrin-releasing peptide): listed by NicheNet v1; predicted
Hcrt (Hypocretin neuropeptide precursor): listed by NicheNet v1; predicted
Nmb (Neuromedin-B): listed by NicheNet v1; predicted
Npff (Pro-FMRFamide-related neuropeptide FF): listed by NicheNet v1; predicted
Nts (Neurotensin/neuromedin N): listed by NicheNet v1; predicted
Oxt (Oxytocin-neurophysin 1): listed by NicheNet v1; predicted
Pmch (Pro-MCH): listed by NicheNet v1; predicted
Prok1 (Prokineticin-1): listed by NicheNet v1; predicted
Qrfp (Orexigenic neuropeptide QRFP): listed by NicheNet v1; predicted
Saa1 (Serum amyloid A-1 protein): listed by NicheNet v1; predicted
Trh (Pro-thyrotropin-releasing hormone): listed by NicheNet v1; predicted
Uts2 (Urotensin-2): listed by NicheNet v1; predicted
Uts2b (Urotensin-2B): listed by NicheNet v1; predicted
Xcl1 (Lymphotactin): listed by NicheNet v1; predicted